Automatic matches of the figure's words to Homo sapiens gene names (unchecked): GRB2, PTEN, MTOR, PDK1
Automatic matches of the figure's words to Mus musculus gene names (unchecked): ras, Grb2, Pten, Mtor, Pdk1

Caption: Schematic illustration of the actions of AS1949490, VO-Ohpic and GSK1904529A on downstream signaling of the insulin receptor. GSK1904529A selectively blocks IR and IGF1R autophosphorylation, in this way blocking the downstream signaling of IR and IGF1R. VO-Ohpic inhibits PTEN, thereby upregulating PI3K-AKT-mTOR signaling. AS1949490 increases the signaling through the PI3K-AKT-mTOR pathway by selectively inhibiting SHIP2.
Paper: Cell Culture Media, Unlike the Presence of Insulin, Affect α-Synuclein Aggregation in Dopaminergic Neurons. Irena Hlushchuk, et al. Biomolecules. 2022 Apr;12(4):563. PMC9024760, F1
Pathway figure: Cell Culture Media, Unlike the Presence of Insulin, Affect Alpha-Synuclein Aggregation in Dopaminergic Neurons
